MNXR177816: cis,cis-delta19-37-C56:2-[acp] reductase

Reaction: a cis,cis-delta19-37-C56:2-[acp] (MNXM8431) = a cis-delta19-37-hydroxy-38-methyl-C57:1-[acp] (MNXM8435)
Not balanced or not checked.
EC numbers: 2.1.1.-

The same reaction in each source database:
- ModelSEED rxn26597 (cis,cis-delta19-37-C56:2-[acp] reductase; RXN1G-2527.c): a cis,cis-delta19-37-C56:2-[acp] = a cis-delta19-37-hydroxy-38-methyl-C57:1-[acp]
